AWAT2 (Homo sapiens): relations recorded in KEGG
The pairs below are inferred automatically from reactions and complexes. Any citations are for those, not for the pair itself.

AWAT2 catalyses a step that follows the step catalysed by AANAT; ACAA1; ACAA2; ACADL; ACADM; ACADVL; ACAT1; ACOT12; ACOT2; ACOT4; ACOX3; ACSL4 [PMID 15220349, 15671038, 16106050, 24799687, 28096191, 28193492]; ACSM5; ACSS2; AKR1B10; ALAS1; ALAS2; ALDH6A1; ASAH1; BAAT; CERS1; CES5A; CHAT; COASY; CPT1A [PMID 9691089].
AWAT2 catalyses a step that follows the step catalysed by CPT1B [PMID 9344464]; CPT1C; CPT2 [PMID 1528846]; DLAT; DLD; DLST; ELOVL6; GCAT; GNPAT; GNPNAT1; GPAT3; HGSNAT; HIBCH; JMJD7-PLA2G4B; LPCAT2; LPCAT3; LPCAT4; LPGAT1; MBOAT1; MBOAT7; NAGS; NAT1; NAT2; OGDH; OGDHL.
AWAT2 catalyses a step that follows the step catalysed by PAFAH2; PDHB; PIGW; PLA2G10; PLA2G12A; PLA2G12B; PLA2G1B; PLA2G2A; PLA2G2C; PLA2G2D; PLA2G2E; PLA2G2F; PLA2G3; PLA2G4A; PLA2G4B; PLA2G4E; PLA2G5; PLA2G6; PLB1; PPT1; SAT2; SCP2; SLC27A5; SOAT1; SPTLC1.
AWAT2 catalyses a step that follows the step catalysed by SUCLA2; SUCLG1; SUCLG2; TAFAZZIN.
AWAT2 catalyses a step that precedes the step catalysed by AACS [PMID 7061490, 12623130, 15220349, 15671038, 16106050, 20102333 and 3 more]; AANAT; AASDHPPT [PMID 11286508, 12815048, 15220349, 15671038, 16106050, 24799687 and 1 more]; ACAA1 [PMID 6766863, 11330072]; ACAA2 [PMID 18371312]; ACADL; ACADM; ACADVL; ACAT1 [PMID 5725512, 17371050]; ACOT2; ACOX3; ACSL4 [PMID 11889465, 12525535, 15220349, 15671038, 16106050, 18003621 and 3 more]; ACSM5; ACSS2 [PMID 10843999, 15220349, 15671038, 16106050, 24799687, 28096191]; AKR1B10; ALAS1; ALAS2; ALDH6A1 [PMID 1527093, 10947204]; ASAH1; BAAT; CERS1; CES5A; COASY; CPT1A [PMID 9691089]; CPT1B [PMID 9344464].
AWAT2 catalyses a step that precedes the step catalysed by CPT1C; CPT2 [PMID 1528846]; DLAT; DLD [PMID 2365818, 3718468, 9621512]; DLST; ELOVL6; GCAT; GNPAT; GPAT3; HIBCH; JMJD7-PLA2G4B; LPCAT2; LPCAT3; LPCAT4; LPGAT1; MBOAT1; MBOAT7; NAGS; OGDH; OGDHL; PAFAH2; PDHB; PIGW; PLA2G10; PLA2G12A.
AWAT2 catalyses a step that precedes the step catalysed by PLA2G12B; PLA2G1B; PLA2G2A; PLA2G2C; PLA2G2D; PLA2G2E; PLA2G2F; PLA2G3; PLA2G4A; PLA2G4B; PLA2G4E; PLA2G5; PLA2G6; PLB1; PPT1; SAT2; SCP2 [PMID 10706581]; SLC27A5 [PMID 10479480, 10749848, 11980911, 15220349, 15671038, 16106050 and 2 more]; SOAT1; SPTLC1; SUCLA2; SUCLG1; SUCLG2; TAFAZZIN.